Curated model of A. baumannii AYE (BioModels MODEL2406250007): THR transport
Organism: Acinetobacter baumannii AYE
2 reactions.

1. L-threonine transport via ABC system (THRabc)
   ATP [cytosol] + H2O [cytosol] + L-Threonine [extracellular space] -> ADP [cytosol] + H+ [cytosol] + Phosphate [cytosol] + L-Threonine [cytosol]
   MetaNetX MNXR104849

2. L threonine reversible transport via proton symport (THRt2r)
   H+ [extracellular space] + L-Threonine [extracellular space] -> H+ [cytosol] + L-Threonine [cytosol]
   Rhea 28886, 28885; MetaNetX MNXR104850